González-Domenech2012_MetabolicNetwork_iCG238 (BioModels MODEL1110130000): Cysteine Metabolism
Organism: Blattabacterium cuenoti
7 reactions and 7 genes.

- ATP_C10H12N5O13P3 + GTP_C10H12N5O14P3 + H2O_H2O + Sulfate_O4S ⇌ Adenosine 5'-phosphosulfate_C10H12N5O10PS + GDP_C10H12N5O11P2 + Phosphate_HO4P + Diphosphate_HO7P2 in the cytosol. Sulfate adenyltransferase (EC 2.7.7.4), encoded by BLBBGE_275 and BLBBGE_274.
- Adenosine 5'-phosphosulfate_C10H12N5O10PS + ATP_C10H12N5O13P3 → ADP_C10H12N5O10P2 + H+_H + 3'-Phosphoadenylyl sulfate_C10H11N5O13P2S in the cytosol. adenylyl-sulfate kinase (EC 2.7.1.25), encoded by BLBBGE_275.
- 3 H2O_H2O + Hydrogen sulfide_H2S + 3 Nicotinamide adenine dinucleotide phosphate_C21H25N7O17P3 ⇌ 5 H+_H + 3 Nicotinamide adenine dinucleotide phosphate - reduced_C21H26N7O17P3 + Sulfite_O3S in the cytosol. sulfite reductase (NADPH2) (EC 1.8.2.2), encoded by BLBBGE_279 and BLBBGE_280.
- 3'-Phosphoadenylyl sulfate_C10H11N5O13P2S + Reduced thioredoxin_XH2 → 2 H+_H + Adenosine 3',5'-bisphosphate_C10H11N5O10P2 + Sulfite_O3S + Oxidized thioredoxin_X in the cytosol. phosphoadenylyl-sulfate reductase (thioredoxin) (EC 1.8.4.8), encoded by BLBBGE_273.
- H2O_H2O + Adenosine 3',5'-bisphosphate_C10H11N5O10P2 → AMP_C10H12N5O7P + Phosphate_HO4P in the cytosol. _3',5'-bisphosphate nucleotidase (EC 3.1.3.7), no gene assigned.
- Acetyl-CoA_C23H34N7O17P3S + L-Serine_C3H7NO3 ⇌ O-Acetyl-L-serine_C5H9NO4 + Coenzyme A_C21H32N7O16P3S in the cytosol. serine O-acetyltransferase (EC 2.3.1.30), encoded by BLBBGE_276.
- O-Acetyl-L-serine_C5H9NO4 + Hydrogen sulfide_H2S → Acetate_C2H3O2 + L-Cysteine_C3H7NO2S + H+_H in the cytosol. cysteine synthase (EC 2.5.1.47, 2.5.1.65), encoded by BLBBGE_277.